Reaction: H2O + Diadenosine hexaphosphate <-> AMP + Adenosine pentaphosphate (SABIO-RK)

Homo sapiens: diadenosine hexaphosphate hydrolase (AMP-forming) (EC 3.6.1.60), NUDT3 (O95989). Source: The diadenosine hexaphosphate hydrolases from Schizosaccharomyces pombe and Saccharomyces cerevisiae are homologues of the human diphosphoinositol polyphosphate phosphohydrolase. Overlapping substrate specificities in a MutT-type protein (PMID 10419486).
  H2O + Diadenosine hexaphosphate => Adenosine pentaphosphate + AMP; recombinant; pH 7.6, 37 °C; kcat/Km(Diadenosine hexaphosphate) 8.5e-06 M^-1 s^-1, Km(Diadenosine hexaphosphate) 5.9e-06 ± 3e-06 M, kcat 0.5 ± 0.15 s^-1, concentration(Diadenosine hexaphosphate) 2e-06 to 0.0002 M, concentration(unknown compound) 0.001 mg/ml